Reaction catalysed:
- (2E)-geranyl diphosphate = (1S,5S)-alpha-pinene + diphosphate
Rhea reactions: (2E)-geranyl diphosphate = (1S,5S)-alpha-pinene + diphosphate (RHEA:25488)
Cofactors recorded on its proteins: Mg(2+) (15), Mn(2+) (15), K(+) (3)
Pathways recorded on its proteins:
- Terpene metabolism; oleoresin biosynthesis (14)
- Secondary metabolite biosynthesis; terpenoid biosynthesis (8)

Swiss-Prot proteins (15 in 7 organisms):
- Abies grandis (Grand fir) (Pinus grandis): ag3 (O24475), ag11 (Q9M7C9)
- Fragaria vesca (Woodland strawberry) (Potentilla vesca): O23945
- Picea glauca (White spruce) (Pinus glauca): TPS-Pin-1 (F2XF95), TPS-Pin-2 (F2XF96)
- Picea sitchensis (Sitka spruce) (Pinus sitchensis): TPS-Pin (F2XFA8), Q6XDB5
- Pinus banksiana (Jack pine) (Pinus divaricata): TPS-(-)Apin1 (R9QMY9), TPS-(-)Bpin1 (R9QMR0), TPS-(-)Bpin2 (R9QMW5), TPS-(-)A/Bpin1 (R9QMW1)
- Pinus contorta (Shore pine) (Lodgepole pine): TPS-(-)camp/(+)Apin1 (R9QMY8), TPS-(-)Apin1 (R9QMR3), TPS-(-)Bpin1 (R9QMQ9)
- Pinus taeda (Loblolly pine): PT1 (Q84KL6)

This is EC 4.2.3.119, (-)-alpha-pinene synthase.
Other names: (-)-alpha-pinene/(-)-camphene synthase; (-)-alpha-pinene cyclase
Class: Lyases (EC 4.-.-.-) > Carbon-oxygen lyases (EC 4.2.-.-) > Acting on phosphates (EC 4.2.3.-)
Comments:
- Cyclase II of Salvia officinalis (sage) gives about equal parts (-)-alpha-pinene, (-)-beta-pinene and (-)-camphene, plus traces of other monoterpenoids.
- (3S)-linalyl diphosphate can also be used by the enzyme in preference to (3R)-linalyl diphosphate.
- The 4-pro-S hydrogen of geranyl diphosphate is lost.
- The enzyme from Abies grandis (grand fir) gives roughly equal parts (-)-alpha-pinene and (-)-beta-pinene.
- However the clone ag11 gave 35% (-)-limonene, 24% (-)-alpha-pinene and 20% (-)-beta-phellandrene.
- Synthase I from Pinus taeda (loblolly pine) produces (-)-alpha-pinene with traces of (-)-beta-pinene.
- The enzyme from Picea sitchensis (Sika spruce) forms 70% (-)-alpha-pinene and 30% (-)-beta-pinene.
- The recombinant PmeTPS1 enzyme from Pseudotsuga menziesii (Douglas fir) gave roughly equal proportions of (-)-alpha-pinene and (-)-camphene plus traces of other monoterpenoids.
- See also EC 4.2.3.120, EC 4.2.3.117, EC 4.2.3.16 and EC 4.2.3.52.
- Formerly EC 4.1.99.8, EC 4.2.3.14 and EC 4.2.3.n7.
